EC 3.4.17.1: carboxypeptidase A (BRENDA) (part 5 of 5)
Reaction: release of a C-terminal amino acid, but little or no action with -Asp, -Glu, -Arg, -Lys or -Pro

Kalinina, E.; Biswas, R.; Berezniuk, I.; Hermoso, A.; Aviles, F.X.; Fricker, L.D. A novel subfamily of mouse cytosolic carboxypeptidase (2007), FASEB J., 21, 836-850.
Organisms: Homo sapiens, Mus musculus, Mus musculus C57B6
Protein: C57B6 mice [Mus musculus, Mus musculus C57B6]
Substrates and products: alpha-tubulin + H2O -> ? [Mus musculus, Mus musculus C57B6]
Localisation: cytoplasm [Homo sapiens]; cytosol [Mus musculus]
Source tissue: brain (broadly distributed) [Mus musculus]; cerebellum [Mus musculus]; eye [Mus musculus]; hippocampus [Mus musculus]; olfactory bulb [Mus musculus]; pituitary gland [Mus musculus]; testis (abundant) [Mus musculus]
Variants: mice lacking Nna1/CCP1 show absence of the detyrosinylated form of alpha-tubulin in mitral cells [Mus musculus]
Molecular weight: 130000 Da (Western blot analysis) [Homo sapiens]
Cloning: subcloned into pcDNA3 lacking the KpnI site. MYPYDVPDYA ligated into the KpnI site of CCP1, which is located in the C-terminal region following the carboxypeptidase domain. Expression in Neuro2A and NIH3T3 cells [Homo sapiens]
Names used: Nna1/CCP1 [Mus musculus, Homo sapiens]

Harris, J.; Schwinn, N.; Mahoney, J.A.; Lin, H.; Shaw, M.; Howard, C.J.; da Silva, R.P.; Gordon, S. A vitellogenic-like carboxypeptidase expressed by human macrophages is localized in endoplasmic reticulum and membrane ruffles (2006), Int. J. Exp. Pathol., 87, 29-39.
Organisms: Candida albicans, Homo sapiens
Substrates and products: CPVL colocalizes with both macrophage-inhibitory protein-1alpha and tumour necrosis factor-alpha [Homo sapiens]
Activators (+): lipopolysaccharide has no effect on expression in monocyte-derived dendritic cells [Homo sapiens]; phorbol myristate acetate [Homo sapiens]
Inhibitors (-): endoglycosidase H (lowers CPVL expression in monocyte-derived macrophages) [Homo sapiens]; O-glycosidase has no effect in monocyte-derived macrophages. CPVL in THP-1 and Jurkat cell lines are insensitive to treatment with a cocktail of O-glycosidase, N-glycosidase and endoglycosidase H [Homo sapiens]; N-glycosidase (lowers CPVL expression in monocyte-derived macrophages) [Homo sapiens]
Localisation: cytosol [Homo sapiens]; endoplasmic reticulum [Homo sapiens]; lamellipodium [Homo sapiens]; membrane (present in ruffles of macrophages, absent from outer plasma membrane) [Homo sapiens]; phagosome (CPVL present in early (5 min incubation) latex bead phagosomes, it is not retained in the mature, cathepsin D-positive phagolysosome (60 min incubation)) [Candida albicans]
Source tissue: macrophage (in primary macrophages, CPVL is glycosylated with high mannose residues) [Homo sapiens]; monocyte (CPVL is up-regulated during the maturation of monocytes to macrophages. Expression in monocyte-derived dendritic cells) [Homo sapiens]; present in Jurkat T-cell line, is not expressed by monocyte depleted peripheral blood mononuclear cells [Homo sapiens]; THP-1 cell (expressed in phorbol myristate acetate-stimulated cells) [Homo sapiens]
Cloning: into vector pET-28a(+) and expressed in Escherichia coli BL21-DE3 cells. BALB/c mice inoculated subcutaneously with recombinant CPVL. CHO cells transiently transfected with CPVL-EGFP expression vector [Homo sapiens]
Purification: to more than 80% purity [Homo sapiens]
Names used: carboxypeptidase vitellogenic-like [Homo sapiens]; CPVL [Homo sapiens, Candida albicans]; vitellogenic-like carboxypeptidase [Candida albicans]

Manjasetty, B.A.; Buessow, K.; Fieber-Erdmann, M.; Roske, Y.; Gobom, J.; Scheich, C.; Goetz, F.; Niesen, F.H.; Heinemann, U. Crystal structure of Homo sapiens PTD012 reveals a zinc-containing hydrolase fold (2006), Protein Sci., 15, 914-920.
Organisms: Homo sapiens
Substrates and products: p-nitrophenyl acetate + H2O -> nitrophenolate + acetate
Metals and ions: Zn2+ (contains a zinc-containing hydrolase fold)
kcat: 0.042 s-1 for p-nitrophenyl acetate
Localisation: nucleus
Subunits: monomer (in solution, crystallography)
Crystal structure: at 1.7 A resolution, structure is organized into a four-layer alphabetabetaalpha topology, zinc ion residing between the central beta-sheets is partially coordinated by three histidine residues
Cloning: into vector pQTEV and introduced into Escherichia coli SCS1 cells carrying pRARE. The resulting clone used for expression of unlabeled protein. For expression of selenomethionine-labeled protein, the plasmid used to transform B834 Escherichia coli cells
Purification: by gel filtration and on anion-exchange column
Application: PTD012 might not belong to the carboxypeptidase family of enzymes, might belong to the superfamily of metallo-beta-lactamase fold proteins
Names used: PTD012

Masuhara, M.; Sato, T.; Hada, N.; Hakeda, Y. Protective protein/cathepsin A down-regulates osteoclastogenesis by associating with and degrading NF-kappaB p50/p65 (2009), J. Bone Miner. Metab., 27, 46-56.
Organisms: Bos taurus
Substrates and products: O-(trans-p-chlorocinnamoyl)-L-beta-phenyllactate + H2O -> ?
Inhibitors (-): (R)-2-benzyl-3-nitropropanoic acid (X-ray crystallography discloses that the nitro group well mimics the transition state occurred in the hydrolysis catalyzed by CPA, that is, an O,O'-bidentate coordination to the zinc ion and the two respective hydrogen bonds with Glu-270 and Arg-127. Because the nitro group is a planar species, (R)-2-benzyl-3-nitropropanoic acid is as a pseudo-transition-state analog inhibitor against CPA); (RS)-2-benzyl-3-nitropropanoic acid; (RS)-2-isobutyl-3-nitropropanoic acid; (S)-2-benzyl-3-nitropropanoic acid
Ki: 0.00015 mM for (R)-2-benzyl-3-nitropropanoic acid; 0.00015 mM for 2-benzyl-3-nitropropanoic acid; 0.00079 mM for (RS)-2-benzyl-3-nitropropanoic acid; 0.002 mM for (RS)-2-isobutyl-3-nitropropanoic acid; 0.068 mM for (S)-2-benzyl-3-nitropropanoic acid
Source tissue: pancreas
pH optimum: 7.5 (assay at)
Names used: carboxypeptidase a; CPA

Wang, S.F.; Tian, G.R.; Zhang, W.Z.; Jin, J.Y. Characterization of alpha-nitromethyl ketone as a new zinc-binding group based on structural analysis of its complex with carboxypeptidase A (2009), Bioorg. Med. Chem. Lett., 19, 5009-5011.
Organisms: Bos taurus
Protein: CPA1 (P00730)
Substrates and products: O-(trans-4-chlorocinnamoyl)-L-beta-phenyllactate + H2O -> trans-4-chlorocinnamic acid + L-phenyllactic acid
Inhibitors (-): (R)-2-benzyl-5-nitro-4-oxopentanoic acid; (S)-2-benzyl-5-nitro-4-oxopentanoic acid; 2-benzyl-4-oxopentanoic acid; 2-benzyl-5,5,5-trifluoro-4-oxopentanoic acid; 2-benzyl-5-bromo-4-oxopentanoic acid; 2-benzylsuccinic acid (potent inhibitor)
Ki: 0.00016 mM for (S)-2-benzyl-5-nitro-4-oxopentanoic acid (in 0.05 M Tris/0.5 M NaCl buffer, pH 7.5); 0.0002 mM for 2-benzyl-5,5,5-trifluoro-4-oxopentanoic acid (in 0.05 M Tris/0.5 M NaCl buffer, pH 7.5); 0.00043 mM for (R)-2-benzyl-5-nitro-4-oxopentanoic acid (in 0.05 M Tris/0.5 M NaCl buffer, pH 7.5); 0.015 mM for 2-benzyl-5-bromo-4-oxopentanoic acid (in 0.05 M Tris/0.5 M NaCl buffer, pH 7.5); 0.207 mM for 2-benzyl-4-oxopentanoic acid (in 0.05 M Tris/0.5 M NaCl buffer, pH 7.5)
Source tissue: pancreas
Names used: CPA

Fernandez, D.; Testero, S.; Vendrell, J.; Aviles, F.X.; Mobashery, S. The X-ray structure of carboxypeptidase A inhibited by a thiirane mechanism-based inhibitor (2010), Chem. Biol. Drug Des., 75, 29-34.
Organisms: Homo sapiens
Metals and ions: Zn2+ (zinc-dependent enzyme)
Inhibitors (-): 2-benzyl-3,4-epithiobutanoic acid; 2-benzyl-3,4-epoxybutanoic acid
Crystal structure: in complex with 2-benzyl-3,4-epithiobutanoic acid, hanging drop vapor diffusion method, using 20% PEG (w/v) 3350, 0.2 M NH4Cl, 0.02 M Tris pH 7.0
Names used: CPA

Li, J.Y.; Moghaddam, S.H.; Chen, J.E.; Chen, M.; Zhong, B.X. Shotgun proteomic analysis on the embryos of silkworm Bombyx mori at the end of organogenesis (2010), Insect Biochem. Mol. Biol., 40, 293-302.
Organisms: Bombyx mori
Function: physiological function (molting fluid carboxypeptidase A is involved in degradation of the proteins from the old cuticle and recycling of the amino acids, the enzyme plays important role in hydrolyzing the vitellogenic proteins which are the source of nutrition for maintaining embryonic development)
Source tissue: embryo; integument (integument of insect at molting, prepupal and pupal ecdysis stages); molting fluid (molting fluid of insect at molting, prepupal and pupal ecdysis stages)
Names used: MF-CPA; molting fluid carboxypeptidase A

Sui, Y.P.; Liu, X.B.; Chai, L.Q.; Wang, J.X.; Zhao, X.F. Characterization and influences of classical insect hormones on the expression profiles of a molting carboxypeptidase A from the cotton bollworm (Helicoverpa armigera) (2009), Insect Mol. Biol., 18, 353-363.
Organisms: Helicoverpa armigera
Protein: cotton bollworm
Substrates and products: N-(3-[2-furyl]acryloyl)-L-Phe-L-Phe + H2O -> N-(3-[2-furyl]acryloyl)-L-Phe + L-Phe
Function: physiological function (CPA participates in the apolysis of the integument during larval molting and metamorphosis)
Expression: up-regulated (the expression of CPA can be up-regulated by 20-hydroxyecdysone. In the integument, the transcription level of the gene reaches its peak at the 5th instar molting stage and the 6th instar prepupal stage, respectively)
Source tissue: fat body; hemocyte; integument (integument from the 5th instar larvae); midgut; molting fluid (molting fluid in the molting- and prepupal-stage larvae)
Molecular weight: 53600 Da (calculated from amino acid sequence); 54000 Da (SDS-PAGE)
pI: 6.2 (calculated from amino acid sequence)
Cloning: expressed in Escherichia coli BL21 (DE3) cells
Purification: recombinant enzyme is purified by His-Bind resin column chromatography, endogenous enzyme is purified by CNBr-activated Sepharose column chromatography
Renaturation: the purified protein is refolded in the deionized water for 16 h at 4°C
Names used: mCPA; molting carboxypeptidase A

Dougherty, R.H.; Sidhu, S.S.; Raman, K.; Solon, M.; Solberg, O.D.; Caughey, G.H.; Woodruff, P.G.; Fahy, J.V. Accumulation of intraepithelial mast cells with a unique protease phenotype in TH2-high asthma (2010), J. Allergy Clin. Immunol., 125, 1046-1053.
Organisms: Homo sapiens
Expression: up-regulated (TH2-high asthma cells are characterized by expression of CPA3)
Source tissue: airway epithelial cell; mast cell
Names used: Carboxypeptidase A3; CPA3

Xu, D.; Guo, H. Quantum mechanical/molecular mechanical and density functional theory studies of a prototypical zinc peptidase (carboxypeptidase A) suggest a general acid-general base mechanism (2009), J. Am. Chem. Soc., 131, 9780-9788.
Organisms: Bos taurus
Protein: CPA1 (P00730)
Natural substrates and products: CPA catalyzes the elimination of the C-terminal amino acid via hydrolysis, with a preference toward residues with hydrophobic side chains
Substrates and products: hippuryl-L-Phe + H2O -> hippuric acid + L-Phe; hippuryl-L-Phe + H2O -> hippuric acid + L-phenylalanine (the hydrolysis of the hippuryl-L-Phe molecule by carboxypeptidase A is investigated using both density functional theory and a hybrid quantum mechanical/molecular mechanical approach. The enzymatic reaction is found to proceed via a promoted water pathway with Glu270 serving as the general base and general acid. Free-energy calculations indicate that the first nucleophilic addition step is rate-limiting, with a barrier of 17.9 kcal/mol. Besides activating the zinc-bound water nucleophile, the zinc cofactor also serves as an electrophilic catalyst that stabilizes the substrate carbonyl oxygen during the formation of the tetrahedral intermediate. In the Michaelis complex, Arg127, rather than Zn(II), is responsible for the polarization of the substrate carbonyl and it also serves as the oxyanion hole)
Metals and ions: Zn2+; Zn2+ (carboxypeptidase A is a zinc-containing enzyme)
Inhibitors (-): O-[[(1R)-(N-phenylmethoxycarbonyl)-L-alanyl]aminoethyl]hydroxyphosphinyl-L-3-phenyllactate
kcat: 17.7 s-1 for hippuryl-L-Phe
Names used: carboxypeptidase a; CPA

Tanco, S.; Zhang, X.; Morano, C.; Aviles, F.X.; Lorenzo, J.; Fricker, L.D. Characterization of the substrate specificity of human carboxypeptidase A4 and implications for a role in extracellular peptide processing (2010), J. Biol. Chem., 285, 18385-18396.
Organisms: Homo sapiens
Substrates and products: 3-(2-furyl)acryloyl-L-Phe-L-Ala + H2O -> 3-(2-furyl)acryloyl-L-Phe + L-Ala; 3-(2-furyl)acryloyl-L-Phe-L-Ile + H2O -> 3-(2-furyl)acryloyl-L-Phe + L-Ile; 3-(2-furyl)acryloyl-L-Phe-L-Leu + H2O -> 3-(2-furyl)acryloyl-L-Phe + L-Leu; 3-(2-furyl)acryloyl-L-Phe-L-Met + H2O -> 3-(2-furyl)acryloyl-L-Phe + L-Met; 3-(2-furyl)acryloyl-L-Phe-L-Phe + H2O -> 3-(2-furyl)acryloyl-L-Phe + L-Phe; 3-(2-furyl)acryloyl-L-Phe-L-Trp + H2O -> 3-(2-furyl)acryloyl-L-Phe + L-Trp; 3-(2-furyl)acryloyl-L-Phe-L-Val + H2O -> 3-(2-furyl)acryloyl-L-Phe + L-Val; angiotensin I + H2O -> ? (partial cleavage of about 50% of angiotensin is found after 30 min of incubation with CPA4); beta-actin (169-177) + H2O -> ? (weak substrate); big SAAS + H2O -> ? (good substrate); carboxypeptidase A5 C-terminus + H2O -> ? (requires an overnight incubation for a partial digestion by CPA4); cathepsin D (138-155) + H2O -> ? (weak substrate); chromogranin A (374-388) + H2O -> ? (good substrate); chromogranin A (374-390) + H2O -> ? (weak substrate); chromogranin B + H2O -> ? (good substrate); clathrin light chain A C-terminus + H2O -> ? (weak substrate); des-Asp1-angiotensin + H2O -> ? (partially cleaved in 2 h); dynorphin A8 + H2O -> ? (weak substrate); elongation factor 1 beta 2 N-terminus + H2O -> ? (good substrate); gamma-actin + H2O -> ? (weak substrate); Leu-enkephalin + H2O -> ? (partially cleaved in 2 h); little SAAS + H2O -> ? (small percentage of cleavage); Met-enkephalin + H2O -> ? (requires an overnight incubation for a partial digestion by CPA4); Met-enkephalin-L-Arg-L-Phe + H2O -> Met-enkephalin-L-Arg + L-Phe; CPA4 is able to cleave hydrophobic C-terminal residues with a preference for Phe, Leu, Ile, Met, Tyr, and Val. Aliphatic, aromatic, and basic residues in the P1 position have a positive influence on the cleavage specificity. In contrast, acidic residues, Pro, and Gly have a negative influence in the P1 position; neither bradykinin nor des-Arg9-bradykinin or 3-(2-furyl)acryloyl-L-Phe-L-His are substrates for CPA4; neuromedin N + H2O -> ? (good substrate); neurotensin + H2O -> ?; peptidylprolyl isomerase A (118-129) + H2O -> ? (good substrate); peptidylprolyl isomerase A (23-39) + H2O -> ? (weak substrate); peptidylprolyl isomerase A (26-39) + H2O -> ? (weak substrate); peptidylprolyl isomerase A (84-100) + H2O -> ? (weak substrate); peptidylprolyl isomerase A (84-92) + H2O -> ? (weak substrate); peroxiredoxin V N-terminus + H2O -> ? (good substrate); procholecystokinin (46-62) + H2O -> ? (weak substrate); procholecystokinin (46-63) + H2O -> ? (weak substrate); proenkenphalin octapeptide + H2O -> ? (weak substrate); proenkephalin + H2O -> ? (good substrate); propeptidyl-amidating monooxygenase + H2O -> ? (good substrate); proteasome subunit beta type 6 (34-41) + H2O -> ? (weak substrate); protein PEN + H2O -> ? (good substrate); protein PEN-20 + H2O -> ? (good substrate); provasopressin (151-end) + H2O -> ? (weak substrate); ribosomal protein S21 C-terminus + H2O -> ? (weak substrate); secretogranin (287-316) + H2O -> ? (weak substrate); secretogranin (300-316) + H2O -> ? (weak substrate); synaptosomal-associated protein C-terminus + H2O -> ? (good substrate); thioredoxin N-terminus + H2O -> ? (weak substrate); vacuolar ATP synthase subunit 2 C-terminus + H2O -> ? (weak substrate); voltage-dependent anion channel protein 1 C-terminus + H2O -> ? (weak substrate)
Activators (+): Trypsin (tryptic activation at a 1:10 (w/w) ratio for 60 min at room temperature)
Inhibitors (-): Ascaris carboxypeptidase inhibitor; EDTA (complete inhibition of CPA4 activity s only achieved using a 100 mM concentration of EDTA in an overnight incubation, whereas the same inhibitor concentration causes only 60% inhibition after 5 h of treatment); latexin; leech carboxypeptidase inhibitor; potato carboxypeptidase inhibitor; tick carboxypeptidase inhibitor (from Rhipicephalus bursa)
Ki: 0.0000008 mM for tick carboxypeptidase inhibitor; 0.0000013 mM for potato carboxypeptidase inhibitor; 0.000003 mM for latexin; 0.0000073 mM for leech carboxypeptidase inhibitor; 0.0000239 mM for Ascaris carboxypeptidase inhibitor
KM: 0.000329 mM for neurotensin (in 50 mM Tris-HCl, 100 mM NaCl, pH 7.5, at 37°C); 0.00923 mM for Met-enkephalin-L-Arg-L-Phe (in 50 mM Tris-HCl, 100 mM NaCl, pH 7.5, at 37°C); 0.0194 mM for 3-(2-furyl)acryloyl-L-Phe-L-Leu (in 50 mM Tris-HCl, 100 mM NaCl, pH 7.5, at 37°C); 0.0233 mM for 3-(2-furyl)acryloyl-L-Phe-L-Ile (in 50 mM Tris-HCl, 100 mM NaCl, pH 7.5, at 37°C); 0.04 mM for 3-(2-furyl)acryloyl-L-Phe-L-Met (in 50 mM Tris-HCl, 100 mM NaCl, pH 7.5, at 37°C); 0.0556 mM for 3-(2-furyl)acryloyl-L-Phe-L-Phe (in 50 mM Tris-HCl, 100 mM NaCl, pH 7.5, at 37°C); 0.0573 mM for 3-(2-furyl)acryloyl-L-Phe-L-Val (in 50 mM Tris-HCl, 100 mM NaCl, pH 7.5, at 37°C); 0.0615 mM for 3-(2-furyl)acryloyl-L-Phe-L-Trp (in 50 mM Tris-HCl, 100 mM NaCl, pH 7.5, at 37°C); 0.165 mM for Leu-enkephalin (in 50 mM Tris-HCl, 100 mM NaCl, pH 7.5, at 37°C); 0.227 mM for angiotensin I (in 50 mM Tris-HCl, 100 mM NaCl, pH 7.5, at 37°C); 0.372 mM for 3-(2-furyl)acryloyl-L-Phe-L-Ala (in 50 mM Tris-HCl, 100 mM NaCl, pH 7.5, at 37°C); 0.55 mM for Met-enkephalin (in 50 mM Tris-HCl, 100 mM NaCl, pH 7.5, at 37°C)
kcat: 0.24 s-1 for neurotensin (in 50 mM Tris-HCl, 100 mM NaCl, pH 7.5, at 37°C); 1.45 s-1 for Met-enkephalin-L-Arg-L-Phe (in 50 mM Tris-HCl, 100 mM NaCl, pH 7.5, at 37°C); 2.33 s-1 for Leu-enkephalin (in 50 mM Tris-HCl, 100 mM NaCl, pH 7.5, at 37°C); 3.43 s-1 for Met-enkephalin (in 50 mM Tris-HCl, 100 mM NaCl, pH 7.5, at 37°C); 8.23 s-1 for angiotensin I (in 50 mM Tris-HCl, 100 mM NaCl, pH 7.5, at 37°C); 12.4 s-1 for 3-(2-furyl)acryloyl-L-Phe-L-Ile (in 50 mM Tris-HCl, 100 mM NaCl, pH 7.5, at 37°C); 13.4 s-1 for 3-(2-furyl)acryloyl-L-Phe-L-Leu (in 50 mM Tris-HCl, 100 mM NaCl, pH 7.5, at 37°C); 19.4 s-1 for 3-(2-furyl)acryloyl-L-Phe-L-Val (in 50 mM Tris-HCl, 100 mM NaCl, pH 7.5, at 37°C); 23.9 s-1 for 3-(2-furyl)acryloyl-L-Phe-L-Met (in 50 mM Tris-HCl, 100 mM NaCl, pH 7.5, at 37°C); 24.3 s-1 for 3-(2-furyl)acryloyl-L-Phe-L-Ala (in 50 mM Tris-HCl, 100 mM NaCl, pH 7.5, at 37°C); 44.3 s-1 for 3-(2-furyl)acryloyl-L-Phe-L-Phe (in 50 mM Tris-HCl, 100 mM NaCl, pH 7.5, at 37°C); 57.3 s-1 for 3-(2-furyl)acryloyl-L-Phe-L-Trp (in 50 mM Tris-HCl, 100 mM NaCl, pH 7.5, at 37°C)
kcat/KM: 6.2 mM-1 s-1 for Met-enkephalin (in 50 mM Tris-HCl, 100 mM NaCl, pH 7.5, at 37°C); 14 mM-1 s-1 for Leu-enkephalin (in 50 mM Tris-HCl, 100 mM NaCl, pH 7.5, at 37°C); 36 mM-1 s-1 for angiotensin I (in 50 mM Tris-HCl, 100 mM NaCl, pH 7.5, at 37°C); 65 mM-1 s-1 for 3-(2-furyl)acryloyl-L-Phe-L-Ala (in 50 mM Tris-HCl, 100 mM NaCl, pH 7.5, at 37°C); 93 mM-1 s-1 for 3-(2-furyl)acryloyl-L-Phe-L-Trp (in 50 mM Tris-HCl, 100 mM NaCl, pH 7.5, at 37°C); 157 mM-1 s-1 for Met-enkephalin-L-Arg-L-Phe (in 50 mM Tris-HCl, 100 mM NaCl, pH 7.5, at 37°C); 338 mM-1 s-1 for 3-(2-furyl)acryloyl-L-Phe-L-Val (in 50 mM Tris-HCl, 100 mM NaCl, pH 7.5, at 37°C); 532 mM-1 s-1 for 3-(2-furyl)acryloyl-L-Phe-L-Ile (in 50 mM Tris-HCl, 100 mM NaCl, pH 7.5, at 37°C); 581 mM-1 s-1 for 3-(2-furyl)acryloyl-L-Phe-L-Met (in 50 mM Tris-HCl, 100 mM NaCl, pH 7.5, at 37°C); 693 mM-1 s-1 for 3-(2-furyl)acryloyl-L-Phe-L-Leu (in 50 mM Tris-HCl, 100 mM NaCl, pH 7.5, at 37°C); 730 mM-1 s-1 for neurotensin (in 50 mM Tris-HCl, 100 mM NaCl, pH 7.5, at 37°C); 797 mM-1 s-1 for 3-(2-furyl)acryloyl-L-Phe-L-Phe (in 50 mM Tris-HCl, 100 mM NaCl, pH 7.5, at 37°C)
Function: physiological function (CPA4 functions in neuropeptide processing and regulation in the extracellular environment)
Localisation: soluble
Source tissue: 1BR3.G cell; DU-145 cell; HEK-293T cell; HeLa cell; LNCaP cell; PC-3 cell
pH range: 8.5-9 (the optimal pH for cleavage of 3-(2-furyl)acryloyl-L-Phe-L-Phe and 3-(2-furyl)acryloyl-L-Phe-L-Ala is in the range of 8.5-9.0 with very low activity below pH 6.0)
Cloning: expressed in Pichia pastoris
Purification: TSK DEAE 5PW column chromatography
Names used: carboxypeptidase A4; CPA4 (CPA4 is originally referred to as CPA3 but is renamed CPA4 to reflect the order in which the CPAs are discovered)

Van Damme, P.; Staes, A.; Bronsoms, S.; Helsens, K.; Colaert, N.; Timmerman, E.; Aviles, F.X.; Vandekerckhove, J.; Gevaert, K. Complementary positional proteomics for screening substrates of endo- and exoproteases (2010), Nat. Methods, 7, 512-515.
Organisms: Homo sapiens
Substrates and products: CPA4 acts as a monocarboxypeptidase; products: (not stated)
Expression: CPA4 is upregulated by histone deacetylase inhibitors during differentiation of prostate epithelial cancer cells (up-regulated)
Names used: CPA4

Kilshtain, A.V.; Warshel, A. On the origin of the catalytic power of carboxypeptidase A and other metalloenzymes (2009), Proteins, 77, 536-550.
Organisms: Homo sapiens
Substrates and products: Gly-L-Tyr + H2O -> Gly + L-Tyr (slow substrate)
Metals and ions: Zn2+ (zinc metalloenzyme)
Variants: R127A (the mutation causes kcat to decrease from 12 to 0.012 which corresponds to a 6 kcal/mol decrease in the stabilization of transition state in the rate determining step)
Names used: Anson's enzyme (formerly); carboxypeptidase-A; CPA

Pejler, G.; Knight, S.D.; Henningsson, F.; Wernersson, S. Novel insights into the biological function of mast cell carboxypeptidase A (2009), Trends Immunol., 30, 401-408.
Organisms: Homo sapiens
Natural substrates and products: angiotensin I + H2O -> ?; apolipoprotein B + H2O -> ?; endothelin-1 + H2O -> ?; kinetensin + H2O -> ?; neuromedin N + H2O -> ?; neurotensin + H2O -> ?; sarafotoxin 6b + H2O -> ?; snake venom toxin + H2O -> ?; vasoconstrictive factor endothelin 1 + H2O -> ?; xenopsin + H2O -> ?
Metals and ions: Zn2+ (zinc-dependent exoprotease)
Inhibitors (-): 1,10-phenanthroline; 8-hydroxyquinoline; EDTA; potato carboxypeptidase inhibitor; SR48692
Function: physiological function (MC-CPA plays a role in regulating innate immunity responses, including the degradation of harmful substances such as the vasoconstrictive factor endothelin 1 and snake venomtoxins)
Expression: up-regulated (MC-CPA gene expression is about 2fold upregulated by bacterial lipopolysaccharide)
Localisation: secretory granule (MC-CPA is a dominant protein component of the mast cell granule)
Source tissue: mast cell (the expression of human MC-CPA seems to be restricted to the MCTC subclass)
Molecular weight: 35780 Da (mature enzyme after cleavage of the signal- and activation peptides); 36000 Da (fully processed form of MC-CPA, SDS-PAGE); 48730 Da (calculated from amino acid sequence)
pH optimum: 7-9
Names used: carboxypeptidase a; MC-CPA

Kumar, A.; Sharma, A.; Sharma, R.; Gakhar, S.K. Identification, characterization and analysis of expression of gene encoding carboxypeptidase A in Anopheles culicifacies A (Diptera: culicidae) (2014), Acta Trop., 139, 123-130.
Organisms: Anopheles culicifacies
Expression: up-regulated (expression increases several fold after blood feeding)
Source tissue: midgut
Molecular weight: 48500 Da (calculated from cDNA)
Names used: AcCP; carboxypeptidase a

Zhao, B.; Kokoza, V.A.; Saha, T.T.; Wang, S.; Roy, S.; Raikhel, A.S. Regulation of the gut-specific carboxypeptidase: a study using the binary Gal4/UAS system in the mosquito Aedes aegypti (2014), Insect Biochem. Mol. Biol., 54, 1-10.
Organisms: Aedes aegypti
Expression: the 5'-upstream region of the carboxypeptidase gene is used to establish the Aedes aegypti CP-Gal4 driver line. The CPGal4 driver activates a UAS-EGFP responder in midguts of CPGal4-UAS-EGFP females in a blood meal dependent manner. Transgene expression is regulated by insulin and amino acid/TOR pathways; up-regulated (expression is up-regulated by a blood meal in the midgut of female mosquitoes)
Source tissue: midgut
Names used: carboxypeptidase a

Austin, B.; Waugh, D. Isolation of Metarhizium anisopliae carboxypeptidase A with native disulfide bonds from the cytosol of Escherichia coli BL21(DE3) (2012), Protein Expr. Purif., 82, 116-124.
Organisms: Metarhizium anisopliae
Substrates and products: N-(3-[2-furyl]acryloyl)-Phe-Phe + H2O -> N-(3-[2-furyl]acryloyl)-Phe + Phe
pH optimum: 7.5 (assay at)
Cloning: expressed in Escherichia coli as a His-tagged fusion protein
Purification: using Ni-NTA chromatography, ion exchange chromatography and gel filtration
Application: biotechnology (a strategy is shown for the expression of MeCPA-His6PR in the cytosol of Escherichia coli and a relatively simple procedure to purify it to homogeneity. The bacterial system yields about 0.5 mg of pure enzyme per liter of cell culture and is more convenient and less expensive than is the production of MeCPA in insect cells)
Names used: carboxypeptidase a; MeCPA

Testero, S.A.; Granados, C.; Fernandez, D.; Gallego, P.; Covaleda, G.; Reverter, D.; Vendrell, J.; Aviles, F.X.; Pallares, I.; Mobashery, S. Discovery of mechanism-based inactivators for human pancreatic carboxypeptidase A from a focused synthetic library (2017), ACS Med. Chem. Lett., 8, 1122-1127 .
Organisms: Homo sapiens
Protein: CPA1 (P15085)
Substrates and products: N-(4-methoxyphenylazoformyl)-Phe + H2O -> ?
Metals and ions: Zinc (zinc enzyme, the zinc coordination number is five in the complex with the inhibitor 4-methyl-2-[(2R)-thiiran-2-yl]pentanoic acid and the resulting geometry is tetrahedral)
Inhibitors (-): 4-methyl-2-[(2R)-thiiran-2-yl]pentanoic acid (mechanism-based inhibitor)
IC50: 0.056 mM for 4-methyl-2-[(2R)-thiiran-2-yl]pentanoic acid (pH 7.5, 37°C)
Source tissue: pancreas
Crystal structure: in complex with inhibitor 4-methyl-2-[(2R)-thiiran-2-yl]pentanoic acid
Names used: CPA1

VenkatRao, V.; Kumar, S.K.; Sridevi, P.; Muley, V.Y.; Chaitanya, R.K. Cloning, characterization and transmission blocking potential of midgut carboxypeptidase A in Anopheles stephensi (2017), Acta Trop., 168, 21-28 .
Organisms: Anopheles stephensi
Protein: A0A0S2A471
Substrates and products: hippuryl-L-Phe + H2O -> hippuric acid + L-Phe
Metals and ions: Zinc
Expression: up-regulated (gene expression is significantly elevated in Plasmodium berghei-infected mosquitoes compared to uninfected blood-fed controls)
Source tissue: midgut (predominantly expressed in the midgut throughout the mosquito life cycle)
Subunits: x * 48000, zymogen form, x * 37000, mature form, SDS-PAGE
Application: medicine (addition of CPA-directed antibodies to Plasmodium berghei-containing blood meal significantly reduces the mosquito infection rate in the test group compared to control and blocks the parasite development in the midgut)

Kupski, L.; Queiroz, M.; Badiale-Furlong, E. Application of carboxypeptidase A to a baking process to mitigate contamination of wheat flour by ochratoxin A (2018), Process Biochem., 64, 248-254 .
Organisms: Rhizopus arrhizus, Trichoderma reesei
Substrates and products: hippuryl-L-phenylalanine + H2O -> hippuric acid + L-phenylalanine [Rhizopus arrhizus, Trichoderma reesei]
Application: food industry (application of enzyme to wheat flour contaminated by ochratoxin A leads to 16.8-78.5% reduction of ochratoxin A and production of ochratoxin alpha) [Rhizopus arrhizus, Trichoderma reesei]